Reaction: H(+) + 20-hydroxy-leukotriene B4 + O2 + NADPH = NADP(+) + 20-dihydroxyleukotriene B4 + H2O
Mass and charge balanced.

The same reaction in each source database:
- BiGG: H2O H2O + Nicotinamide adenine dinucleotide phosphate + 20-dihydroxyleukotriene B4 = H+ + Nicotinamide adenine dinucleotide phosphate - reduced + O2 O2 + W-hydroxyl leukotriene B4

Names: RE3014; Leukotriene-B4 20-Monooxygenase

Source identifiers: BiGG RE3014C, BiGG RE3014R
MetaNetX MNXR103768
